1-Methyl-4-phenylpyridinium
Bos taurus, Comparative Toxicogenomics Database, MeSH D015655

Effects on cell and tissue processes:
- 1-Methyl-4-phenylpyridinium promotes the reaction [[NAD co-treated with adenosine diphosphate-ferric chelate] results in increased membrane lipid catabolic process], in Submitochondrial Particles (PMID 7774132)
